Reaction: neoabietadienal (MNXM165010) + NADP(+) (MNXM5) + H2O (WATER) = (11E,13Z)-icosa-11,14-dienoate (MNXM30419) + NADPH (MNXM738702)
Not balanced or not checked.

The same reaction in each source database:
- ModelSEED: H2O + NADP + 4 H+ + neoabietadienal = NADPH + (11E,13Z)-eicosadienoate

Names: aldehyde dehydrogenase [NAD(P)+]; ALDEHYDE-DEHYDROGENASE-NADORNOP+-RXN.c.metaexp.CPD-8711_CPD-9844_NADP_NADPH; ALDH; aldehyde:NAD(P)+ oxidoreductase; aldehyde dehydrogenase [NAD(P)(+)]
EC numbers: 1.2.1.5 (aldehyde dehydrogenase [NAD(P)(+)])
Source identifiers: ModelSEED rxn36615
MetaNetX MNXR181925
